# aminopeptidase P proline aminopeptidase; X-Pro aminopeptidase (pepP, PA5224)

Organism: Pseudomonas aeruginosa PAO1
Location: Cytoplasmic
General function: pathogenesis
Specific function: aminopeptidase activity, manganese ion binding